Citric Acid Cycle in Escherichia coli
Subsystem of Feist2007_EcMetabol_flux1 (BioModels MODEL3023609334), a genome-scale metabolic model of Escherichia coli. It holds 13 reactions and 22 genes.

- 2 Demethylmenaquinol 8 + Fumarate => 2 Demethylmenaquinone 8 + Succinate in the cytosol. fumarate reductase (EC 1.3.99.1), encoded by frdD [b4151] and frdC [b4152] and frdB [b4153] and frdA [b4154].
- ATP + CoA + Succinate <=> ADP + Phosphate + Succinyl CoA in the cytosol. succinyl CoA synthetase ADP forming (EC 6.2.1.5), encoded by sucC [b0728] and sucD [b0729].
- Fumarate + H2O <=> L Malate in the cytosol. fumarase (EC 4.2.1.2), encoded by fumA [b1612] or fumB [b4122] or fumC [b1611].
- L Malate + NAD+ <=> H + Nicotinamide adenine dinucleotide reduced + Oxaloacetate in the cytosol. malate dehydrogenase (EC 1.1.1.37), encoded by mdh [b3236].
- Acetyl CoA + H2O + Oxaloacetate => Citrate + CoA + H in the cytosol. citrate synthase (EC 2.3.3.1, 2.3.3.16, 2.3.3.3), encoded by gltA [b0720].
- Citrate <=> cis Aconitate + H2O in the cytosol. aconitase half reaction A Citrate hydro lyase (EC 4.2.1.3), encoded by acnB [b0118] or acnA [b1276].
- cis Aconitate + H2O <=> Isocitrate in the cytosol. aconitase half reaction B Isocitrate hydro lyase (EC 4.2.1.3), encoded by acnB [b0118] or acnA [b1276].
- Isocitrate + NADP+ <=> 2 Oxoglutarate + CO2 + Nicotinamide adenine dinucleotide phosphate reduced in the cytosol. isocitrate dehydrogenase NADP (EC 1.1.1.42), encoded by icd [b1136].
- 2 Oxoglutarate + CoA + NAD+ => CO2 + Nicotinamide adenine dinucleotide reduced + Succinyl CoA in the cytosol. 2 Oxogluterate dehydrogenase (EC 1.2.1.52, 1.2.4.2, 1.8.1.4), encoded by lpd [b0116] and sucA [b0726] and sucB [b0727].
- Citrate => Acetate + Oxaloacetate in the cytosol. Citrate lyase (EC 4.1.3.6), encoded by (citF [b0615] and citE [b0616] and citD [b0617]) and citX [b0614].
- L Malate + Ubiquinone 8 => Oxaloacetate + Ubiquinol 8 in the cytosol. Malate dehydrogenase ubiquinone 8 as acceptor (EC 1.1.99.16), encoded by mqo [b2210].
- L Malate + Menaquinone 8 => Menaquinol 8 + Oxaloacetate in the cytosol. Malate dehydrogenase menaquinone 8 as acceptor (EC 1.1.99.16), encoded by mqo [b2210].
- Fumarate + Menaquinol 8 => Menaquinone 8 + Succinate in the cytosol. fumarate reductase (EC 1.3.99.1), encoded by frdD [b4151] and frdC [b4152] and frdB [b4153] and frdA [b4154].